Organism: Homo sapiens
Source: CORUM
Cell line: HepG2 cells, HeLa cells
Purification: coimmunoprecipitation; electrophoretic mobility shift assay
Reference: PMID 11432852

Subunits (3):
- SMAD3 (SMAD family member 3): Mothers against decapentaplegic homolog 3
- SMAD4 (SMAD family member 4): Mothers against decapentaplegic homolog 4
- SP1 (Sp1 transcription factor): Transcription factor Sp1

Complex: SMAD3-SMAD4-SP1 complex
The authors demonstrated that Sp1 and Smad3/Smad4 are able to bind the endoglin promoter at positions -50/-29 forming a multiprotein complex, and suggest their cooperation in the transcriptional activity of endoglin.
Functions: DNA binding; nucleus; regulation of DNA-templated transcription; transforming growth factor beta receptor signaling pathway; regulation of RNA biosynthetic process
